Sexual Differentiation Is Coordinately Regulated by Cryptococcus neoformans CRK1 and GAT1
Sexual Differentiation Is Coordinately Regulated by Cryptococcus neoformans CRK1 and GAT1. Kuang-Hung Liu, et al. Genes (Basel). 2020 Jun;11(6):669. PMC7349709, Figure 11

C. neoformans Crk1 and Gat1 negatively regulated the expression of Mat2 to coordinately modulate sexual differentiation. Mat2 is a major transcription factor downstream the Cpk1-MAPK signaling pathway to regulate pheromone production and mating responses in C. neoformans. The protein kinase Crk1 negatively regulated MAT2 expression via phosphorylating Gat1 or other target(s) to reduce the MAT2 transcript level and repress pheromone production and other mating responses. The expression of CRK1 was possibly also regulated by Mat2. Crk1-Gat1 may form a regulatory circuit to properly regulate MAT2/Mat2 levels to control the progression of sexual filamentation and transition to basidium stage. We propose this model how Crk1 regulates pheromone production, elongation of dikaryotic filaments, and basidium formation during bisexual mating.

Candidate Homo sapiens genes, from OCR of the figure and alias matching: GPHA2, SLC6A1, CRKL, ZNF2, PUM1
